Curated chemical-gene interactions, Comparative Toxicogenomics Database
Organism: Homo sapiens

Interactions in context:
- COMT protein results in increased methylation of the compound (PMID 11160877)

Compound: tert-butylcatechol (MeSH C038096)
